CLV-WUS signaling pathways in model and crop plant meristems
The CLV-WUS Stem Cell Signaling Pathway: A Roadmap to Crop Yield Optimization. Jennifer C. Fletcher. Plants (Basel). 2018 Dec;7(4):87. PMC6313860, F2

CLV-WUS signaling pathways in model and crop plant meristems. (A) Arabidopsis SAM. (B) Tomato SAM. (C) Rice FM and SAM. (D) Maize SAM. Genes with characterized genetic and/or biochemical interactions are shown. Arrows depict positive regulation and bars depict negative regulation. Solid lines represent direct interactions and dashed lines represent indirect interactions. Solid lines with rounded ends depict direct peptide–receptor interactions. Unidentified receptors for peptides are denoted by question marks.

Text mining of the figure suggests these Homo sapiens genes: SI, FOS, FCP1, FEA
